coupling of ubiquitin conjugation to ER degradation protein 1
KEGG ortholog K14022
Symbol: CUE1, KIS4

[Pathways]
Protein processing in endoplasmic reticulum (map04141)

[Genes in model organisms]
Saccharomyces cerevisiae (budding yeast): CUE1
Schizosaccharomyces pombe (fission yeast): cue1

[References]
Kostova Z et al. A Ubc7p-binding domain in Cue1p activates ER-associated protein degradation. J Cell Sci 122:1374-81 (2009) PMID:19366730
Carvalho P et al. Distinct ubiquitin-ligase complexes define convergent pathways for the degradation of ER proteins. Cell 126:361-73 (2006) PMID:16873066
